# Satellite: Dystrophin glycoprotein complex regulation
Organism: Homo sapiens
SIGNOR pathway: SIGNOR-ScDGC

Satellite cell commitment depends on Myf5, which is transcriptionally activated by Pax7 after Carm1 methylation. Carm1 localization is regulated by p38gamma (MAPK12) which prevents its nuclear translocation by phosphorylating it. In normal satellite cells, this results in a physiological balance between symmetric and asymmetric cell division. In dystrophic cells, the loss of the interaction between p38gamma and beta-1-syntrophin favors Carm1 phosphorylation.

Causal relations, from stimulus to outcome:
- MAPK12 (Mitogen-activated protein kinase 12) is a component of MAPK12/CARM1 (complex).
  Evidence (PMID 29681515): Basal localization of the p38γ/p-Carm1 complex in muscle stem cells occurs via binding to the dystrophin-glycoprotein complex (DGC) through β1-syntrophin. In dystrophin-deficient muscle stem cells undergoing asymmetric division, p38γ/β1-syntrophin interactions are abrogated
- CARM1 (Histone-arginine methyltransferase CARM1) is a component of MAPK12/CARM1 (complex).
  Evidence (PMID 29681515; skeletal muscle): Basal localization of the p38γ/p-Carm1 complex in muscle stem cells occurs via binding to the dystrophin-glycoprotein complex (DGC) through β1-syntrophin. In dystrophin-deficient muscle stem cells undergoing asymmetric division, p38γ/β1-syntrophin interactions are abrogated
- SNTB1 (Beta-1-syntrophin) is a component of DGC (complex).
  Evidence (PMID 15117830; Homo sapiens): The DGC is composed of dystrophin (blue), an elongated cytoskeletal protein that links to cytoplasmic γ-actin and the transmembrane components of the DGC. Dystrophin binds to the tail of β-dystroglycan (orange). Dystroglycan is composed of 2 subunits, α and β, each produced from the same gene. Dystroglycan binds to the extracellular matrix protein laminin-α2. The sarcoglycan complex (blue-green) is composed of multiple subunits. Mutations in the genes encoding α-, β-, γ-, and δ-sarcoglycan lead to a similar phenotype as dystrophin mutations and include cardiomyopathy and muscular dystrophy in humans and mice. Additional subcomplexes in the DGC in skeletal muscle include α and β dystrobrevin, the syntrophins, nNOS, and caveolin 3 (pink).
  Evidence (PMID 29681515; skeletal muscle): Basal localization of the p38γ/p-Carm1 complex in muscle stem cells occurs via binding to the dystrophin-glycoprotein complex (DGC) through β1-syntrophin. In dystrophin-deficient muscle stem cells undergoing asymmetric division, p38γ/β1-syntrophin interactions are abrogated
- PAX7 (Paired box protein Pax-7) increases the expression of MYF5 by transcriptional regulation.
  Evidence (PMID 18066051): Together, these experiments indicate that Pax7 enforces satellite cell commitment by recruiting a HMT complex to Myf5, resulting in transcriptional activation.
  Evidence (PMID 29681515; Mus musculus): Carm1 specifically methylates Pax7 at multiple arginine residues in the N terminus of Pax7, facilitating the recruitment of the ASH2L:MLL1/2:WDR5:RBBP5 histone H3 lysine 4 (H3K4) methyltransferase complex to the proximal promoter of Myf5 resulting in permissive H3K4 tri-methylation (H3K4me3) of the surrounding chromatin
- PAX7 increases the expression of MYOD1 by transcriptional regulation (indirect).
  Evidence (PMID 18854138; Homo sapiens): Our cell-based assays and in vitro studies reveal a tight codependent partnership between foxo3 and pax3/7 to coordinately recruit rna polymerase ii and form a preinitiation complex (pic) to activate myod transcription in myoblasts.
- PAX7 destabilizes MYOD1 (indirect).
  Evidence (PMID 17548510; Mus musculus): Previously, we showed that Pax7 overexpression in adult primary myoblasts down-regulates MyoD and prevents myogenin induction, inhibiting myogenesis. We show that Pax7 prevents muscle differentiation independently of its transcriptional activity, affecting MyoD function. [...] Pax7 expression affects MyoD protein stability
- PAX7 down-regulates Skeletal_muscle_differentiation (phenotype) (indirect).
  Evidence (PMID 22493066; Homo sapiens, skeletal muscle, satellite cell): Constitutive Notch Activation Upregulates Pax7 and Promotes the Self-Renewal of Skeletal Muscle Satellite Cells
- PAX7 up-regulates Quiescence (phenotype) (indirect).
  Evidence (PMID 15843801; Homo sapiens): We have identified a new cell population that expresses the transcription factors pax3 and pax7 (paired box proteins 3 and 7) but no skeletal-muscle-specific markers.
  Evidence (PMID 15501225; skeletal muscle): Our work presented here provides a possible mechanism involving Pax-7 that allow satellite cells to exit the cell cycle, down-regulate MyoD, and prevent myogenin induction, phenotypes characteristic of the quiescent satellite cell.
- MYF5 (Myogenic factor 5) up-regulates Skeletal_muscle_differentiation (phenotype) (indirect).
  Evidence (PMID 8288123; Homo sapiens): The myogenic regulators myod, myogenin, myf5, and mrf4 share -80% amino acid identity within a basic helix-loop--helix (bhlh) motif that mediates dimerization and dna binding. / myogenic bhlh proteins form heterodimers with ubiquitous bhlh proteins, known as e proteins, and activate the transcription of muscle-specific genes by binding to the e-box consensus sequence (canntg) in muscle gene promoters and enhancers.
- MYOD1 (Myoblast determination protein 1) up-regulates Skeletal_muscle_differentiation (phenotype) (indirect).
  Evidence (PMID 8288123; Homo sapiens): The myogenic regulators myod, myogenin, myf5, and mrf4 share -80% amino acid identity within a basic helix-loop-helix (bHLH) motif that mediates dimerization and dna binding. [...] myogenic bHLH proteins form heterodimers with ubiquitous bHLH proteins, known as e proteins, and activate the transcription of muscle-specific genes by binding to the e-box consensus sequence (canntg) in muscle gene promoters and enhancers.
- MAPK12 up-regulates the activity of MYOD1 by phosphorylation at Ser201 (SGDSDASsPRSNCSD), Ser200 (YSGDSDAsSPRSNCS).
  Evidence (PMID 20026657; Mus musculus, C3H10T1/2 clone 8 cell): We determined that p38-gamma directly phosphorylated MyoD on Ser199 and Ser200, which results in enhanced occupancy of MyoD on the promoter of myogenin together with markedly decreased transcriptional activity. Phosphorylation of MyoD by p38-γ directs the assembly of a repressive transcriptional complex at the Myogenin promoter.
  Evidence (PMID 20026657; Mus musculus, C3H10T1/2 clone 8 cell): We determined that p38-gamma directly phosphorylated MyoD on Ser199 and Ser200, which results in enhanced occupancy of MyoD on the promoter of myogenin together with markedly decreased transcriptional activity.
- MAPK12 down-regulates the activity of CARM1 by phosphorylation at Ser595 (GPAISMAsPMSIPTN).
  Evidence (PMID 29681515; Mus musculus): Here, we identify a role for the mitogen-activated protein kinase (MAPK) p38g/MAPK12 as a critical regulator of satellite stem cell fate through phosphorylation of Carm1.
- CARM1 up-regulates PAX7 by methylation.
  Evidence (PMID 29681515; Mus musculus, satellite cell, skeletal muscle): Carm1 specifically methylates Pax7 at multiple arginine residues in the N terminus of Pax7
  Evidence (PMID 22863532; Homo sapiens, satellite cell, muscle, skeletal muscle): Carm1 specifically methylates multiple arginines in the n-terminus of pax7. Methylated pax7 directly binds the c-terminal cleavage forms of the trithorax proteins mll1/2 resulting in the recruitment of the ash2l:mll1/2:wdr5:rbbp5 histone h3k4 methyltransferase complex to regulatory enhancers and the proximal promoter of myf5.
- CARM1 up-regulates MEF2A by methylation.
  Evidence (PMID 29163212; Mus musculus, skeletal muscle): The first evidence alluding to a role of PRMTs in mediating skeletal muscle plasticity, specifically myogenesis, arose from the identification of CARM1 as a glucocorticoid receptor-interacting protein 1 (GRIP1) binding protein. (Chen et al., 2000). Here, GRIP1 and MEF2 were co-expressed in the nucleus during skeletal muscle differentiation. These initial findings led to an investigation that revealed that this methyltransferase was responsible for coactivating the transcription of myocyte enhancer factor-2C (MEF2C) via GRIP1
- MAPK12/CARM1 (complex: MAPK12, CARM1) up-regulates the activity of SNTB1 by binding.
  Evidence (PMID 29681515): Basal localization of the p38γ/p-Carm1 complex in muscle stem cells occurs via binding to the dystrophin-glycoprotein complex (DGC) through β1-syntrophin. In dystrophin-deficient muscle stem cells undergoing asymmetric division, p38γ/β1-syntrophin interactions are abrogated
- MEF2A (Myocyte-specific enhancer factor 2A) up-regulates the activity of MYOD1 by binding.
  Evidence (PMID 9418854; Homo sapiens, muscle, skeletal muscle): Myod-e protein heterodimers interact with mef2 proteins to synergistically activate myogenesis.
- SNTB1 down-regulates MAPK12.
  Evidence (PMID 29681515; Mus musculus, satellite cell, skeletal muscle): [...] suggesting that, during an asymmetric cell division, p38gamma localization would be basally restricted by the DGC complex via its interaction with beta-1-syntrophin.
- SNTB1 down-regulates MAPK12 by binding.
  Evidence (PMID 29681515; Mus musculus, satellite cell, skeletal muscle): Basal localization of the p38g/p-Carm1 complex in muscle stem cells occurs via binding to the dystrophin-glycoprotein complex (DGC) through b1-syntrophin. In dystrophin-deficient muscle stem cells undergoing asymmetric division, p38g/b1-syntrophin interactions are abrogated, resulting in enhanced Carm1 phosphorylation

Genes: CARM1, CAV3, DAG1, DMD, DTNA, DTNB, LAMA2, MAPK12, MEF2A, MYF5, MYOD1, NOS1, PAX7, SGCA, SGCB, SGCD, SGCG, SNTA1, SNTB1, SNTB2, SNTG1, SNTG2